Fatty acid biosynthesis in Pectobacterium atrosepticum (strain SCRI 1043 / ATCC BAA-672) (Erwinia carotovora subsp. atroseptica)

Class: Lipid metabolism

Member: Acyl carrier protein, gene acpP (ECA1798), UniProt Q6D687
  Location: Cytoplasm
  Function: Carrier of the growing fatty acid chain in fatty acid biosynthesis.
  Evidence for the pathway: by sequence model
Member: 3-hydroxydecanoyl-[acyl-carrier-protein] dehydratase, gene fabA (ECA1748), UniProt Q6D6D7, EC 4.2.1.59, 5.3.3.14
  a (3R)-hydroxyacyl-[ACP] = a (2E)-enoyl-[ACP] + H2O [RHEA:13097]
  (3R)-hydroxydecanoyl-[ACP] = (2E)-decenoyl-[ACP] + H2O [RHEA:41860]
  (2E)-decenoyl-[ACP] = (3Z)-decenoyl-[ACP] [RHEA:23568]
  Location: Cytoplasm
  Evidence for the pathway: by sequence model
Member: Beta-ketoacyl-[acyl-carrier-protein] synthase III, gene fabH (ECA1795), UniProt Q6D690, EC 2.3.1.180
  malonyl-[ACP] + acetyl-CoA + H(+) = 3-oxobutanoyl-[ACP] + CO2 + CoA [RHEA:12080]
  Location: Cytoplasm
  Evidence for the pathway: by sequence model
